L-methionine biosynthesis via salvage pathway in Actinobacillus pleuropneumoniae serotype 7 (strain AP76)

Class: Amino-acid biosynthesis

Sub-pathway: S-methyl-5-thio-alpha-D-ribose 1-phosphate from S-methyl-5'-thioadenosine (hydrolase route)
Step 1 of 2: 5'-methylthioadenosine/S-adenosylhomocysteine nucleosidase, gene mtnN (APP7_1699), UniProt B3H2N4, EC 3.2.2.9
  S-adenosyl-L-homocysteine + H2O = S-(5-deoxy-D-ribos-5-yl)-L-homocysteine + adenine [RHEA:17805]
  S-methyl-5'-thioadenosine + H2O = 5-(methylsulfanyl)-D-ribose + adenine [RHEA:13617]
  5'-deoxyadenosine + H2O => 5-deoxy-D-ribose + adenine [RHEA:29859]
  Function: Catalyzes the irreversible cleavage of the glycosidic bond in both 5'-methylthioadenosine (MTA) and S-adenosylhomocysteine (SAH/AdoHcy) to adenine and the corresponding thioribose, 5'-methylthioribose and S-ribosylhomocysteine, respectively. Also cleaves 5'-deoxyadenosine, a toxic by-product of radical S-adenosylmethionine (SAM) enzymes, into 5-deoxyribose and adenine.
  Evidence for the pathway: by sequence model
